Organism: Floropilus chiversii (Chaetomium chiversii)

Member: Flavin-dependent halogenase radH, gene radH, UniProt C5H881, EC 1.14.14.-
  Function: Non-heme halogenase; part of the gene cluster that mediates the biosynthesis of radicicol, a resorcylic acid lactone (RAL) that irreversibly inhibits the HSP90 molecular chaperone, an important target for cancer chemotherapy (PubMed:19101477). The cluster encodes only two apparent post-PKS enzymes, a cytochrome P450 monooxygenase (radP) and a non-heme halogenase (radH) that introduce the epoxide and the chlorine, respectively (PubMed:19101477). If this cluster includes all the genes required for radicicol biosynthesis, the remaining structural features of radicicol are presumably generated by the PKSs rads1 and rads2 (PubMed:19101477). The C-2' ketone could arise if the R-PKS rads1 and NR-PKS rads2 each carry out four iterations, in contrast to the five iteration-three iteration split for the hypothemycin PKSs (By similarity). The origin of the cis 5',6' double bond is not known (By similarity). The radicicol R-PKS rads1 ER domain may catalyze either double bond isomerization or reduction in the third iteration (By similarity).
  Evidence for the pathway: experimental (PMID:19101477)
Member: Cytochrome P450 monooxygenase radP, gene radP, UniProt C5H886, EC 1.-.-.-
  Cofactors: heme
  Location: Membrane; Single-pass membrane protein
  Function: Cytochrome P450 monooxygenase; part of the gene cluster that mediates the biosynthesis of radicicol, a resorcylic acid lactone (RAL) that irreversibly inhibits the HSP90 molecular chaperone, an important target for cancer chemotherapy (PubMed:19101477). The cluster encodes only two apparent post-PKS enzymes, a cytochrome P450 monooxygenase (radP) and a non-heme halogenase (radH) that introduce the epoxide and the chlorine, respectively (PubMed:19101477). If this cluster includes all the genes required for radicicol biosynthesis, the remaining structural features of radicicol are presumably generated by the PKSs rads1 and rads2 (PubMed:19101477). The C-2' ketone could arise if the R-PKS rads1 and NR-PKS rads2 each carry out four iterations, in contrast to the five iteration-three iteration split for the hypothemycin PKSs (PubMed:19101477). The origin of the cis 5',6' double bond is not known (By similarity). The radicicol R-PKS rads1 ER domain may catalyze either double bond isomerization or reduction in the third iteration (By similarity).
  Evidence for the pathway: experimental (PMID:19101477)
Member: Non-reducing polyketide synthase rads2, gene radS2, UniProt C5H882, EC 2.3.1.-
  Function: Non-reducing polyketide synthase; part of the gene cluster that mediates the biosynthesis of radicicol, a resorcylic acid lactone (RAL) that irreversibly inhibits the HSP90 molecular chaperone, an important target for cancer chemotherapy (PubMed:19101477). The cluster encodes only two apparent post-PKS enzymes, a cytochrome P450 monooxygenase (radP) and a non-heme halogenase (radH) that introduce the epoxide and the chlorine, respectively (PubMed:19101477). If this cluster includes all the genes required for radicicol biosynthesis, the remaining structural features of radicicol are presumably generated by the PKSs rads1 and rads2 (PubMed:19101477). The C-2' ketone could arise if the R-PKS rads1 and NR-PKS rads2 each carry out four iterations, in contrast to the five iteration-three iteration split for the hypothemycin PKSs (By similarity). The origin of the cis 5',6' double bond is not known (By similarity). The radicicol R-PKS rads1 ER domain may catalyze either double bond isomerization or reduction in the third iteration (By similarity).
  Evidence for the pathway: experimental (PMID:19101477)
Member: Reducing polyketide synthase rads1, gene rads1, UniProt C5H885, EC 2.3.1.-
  Function: Reducing polyketide synthase; part of the gene cluster that mediates the biosynthesis of radicicol, a resorcylic acid lactone (RAL) that irreversibly inhibits the HSP90 molecular chaperone, an important target for cancer chemotherapy (PubMed:19101477). The cluster encodes only two apparent post-PKS enzymes, a cytochrome P450 monooxygenase (radP) and a non-heme halogenase (radH) that introduce the epoxide and the chlorine, respectively (PubMed:19101477). If this cluster includes all the genes required for radicicol biosynthesis, the remaining structural features of radicicol are presumably generated by the PKSs rads1 and rads2 (PubMed:19101477). The C-2' ketone could arise if the R-PKS rads1 and NR-PKS rads2 each carry out four iterations, in contrast to the five iteration-three iteration split for the hypothemycin PKSs (By similarity). The origin of the cis 5',6' double bond is not known (By similarity). The radicicol R-PKS radS1 ER domain may catalyze either double bond isomerization or reduction in the third iteration (By similarity).
  Evidence for the pathway: experimental (PMID:19101477)

Pathway: Secondary metabolite biosynthesis in Floropilus chiversii (Chaetomium chiversii).
